Ighg1: innate immunity interactions
Curated in InnateDB. Organism: Mus musculus.

Atf2 interacts with Ighg1 (physical association; Ighg1 dna). electrophoretic mobility supershift assay, prostate cancer cell line, PMID 11466373
Atf4 interacts with Ighg1 (physical association; Ighg1 dna). electrophoretic mobility supershift assay, prostate cancer cell line, PMID 11466373
Cebpb interacts with Ighg1 (physical association; Ighg1 dna). electrophoretic mobility supershift assay, prostate cancer cell line, PMID 11466373
Cebpg interacts with Ighg1 (physical association; Ighg1 dna). electrophoretic mobility supershift assay, prostate cancer cell line, PMID 11466373